MNXR105823: Y+LAT2 Utilized transport

Reaction: Na(+) [side 1] + L-homoserine [side 2] + L-isoleucine [side 1] = Na(+) [side 2] + L-homoserine [side 1] + L-isoleucine [side 2]
Mass and charge balanced. Transport between compartments.
Compounds:
- Na(+) (MNXM27; chebi:29101), Na, charge 1, SMILES [Na+]
- L-homoserine (MNXM353; chebi:57476), C4H9NO3, charge 0, SMILES [NH3+][C@@H](CCO)C(=O)[O-]
- L-isoleucine (MNXM728337; chebi:58045), C6H13NO2, charge 0, SMILES CC[C@H](C)[C@H]([NH3+])C(=O)[O-]

The same reaction in each source database:
- BiGG r1911 (Y+LAT2 Utilized transport): L-Isoleucine [cytosol] + Sodium [cytosol] + L-Homoserine [extracellular] = L-Homoserine [cytosol] + L-Isoleucine [extracellular] + Sodium [extracellular]
- VMH r1911: Sodium [extracellular] + L-homoserine [cytosol] + L-isoleucine [extracellular] => Sodium [cytosol] + L-homoserine [extracellular] + L-isoleucine [cytosol]
